Organism: Homo sapiens
Source: CollecTRI2
Regulator class: candidate transcription cofactor
Content: signed links from curated resources and from text mining of abstracts (ExTRI2); counts in brackets are statements of an increase or a decrease

Activated targets (16):
- CAMKK1 (calcium/calmodulin dependent protein kinase kinase 1): ExTRI2; PMID 31576007
- CTNNB1 (catenin beta 1): ExTRI2 (10 up, 0 down); PMID 22705350, 18339854, 21767405, 33181138, 23339190
- GLB1 (galactosidase beta 1): ExTRI2; PMID 7623804
- HSPD1 (heat shock protein family D (Hsp60) member 1): ExTRI2; PMID 27860532
- HSPE1 (heat shock protein family E (Hsp10) member 1): ExTRI2; PMID 27860532
- IL2 (interleukin 2): ExTRI2; PMID 2548843
- KCNA2 (potassium voltage-gated channel subfamily A member 2): ExTRI2 (2 up, 0 down); PMID 34632937
- LALBA (lactalbumin alpha): ExTRI2; PMID 10562303
- MITF (melanocyte inducing transcription factor): ExTRI2; PMID 33181138
- MLANA (melan-A): ExTRI2 (2 up, 0 down); PMID 33181138
- SOX10 (SRY-box transcription factor 10): ExTRI2; PMID 33181138
- TYRP1 (tyrosinase related protein 1): ExTRI2; PMID 33181138
- VIM (vimentin): ExTRI2 (2 up, 0 down); PMID 33181138
- WNT1 (Wnt family member 1): ExTRI2; PMID 33181138
- YY1 (YY1 transcription factor): ExTRI2; PMID 12573593
- ZMYM2 (zinc finger MYM-type containing 2): ExTRI2; PMID 35313791

Repressed targets (14):
- CDC25B (cell division cycle 25B): ExTRI2; PMID 10392903
- MELTF (melanotransferrin): ExTRI2 (0 up, 3 down); PMID 1333130, 9079642, 1311070, 1647072
- CDKN1A (cyclin dependent kinase inhibitor 1A): ExTRI2; PMID 31507381
- CASP3 (caspase 3): ExTRI2; PMID 34774969
- CDK2 (cyclin dependent kinase 2): ExTRI2; PMID 10392903
- CDC25A (cell division cycle 25A): ExTRI2; PMID 10392903
- DNMT3A (DNA methyltransferase 3 alpha): ExTRI2 (0 up, 3 down); PMID 34632937, 31576007
- H2AX (H2A.X variant histone): ExTRI2; PMID 34774969
- MGMT (O-6-methylguanine-DNA methyltransferase): ExTRI2 (1 up, 1 down); PMID 30449727
- TP53 (tumor protein p53): ExTRI2 (0 up, 3 down); PMID 34774969, 31507381, 26318284
- CCNA2 (cyclin A2): ExTRI2; PMID 10392903
- COL2A1 (collagen type II alpha 1 chain): ExTRI2; PMID 26542169
- MYC (MYC proto-oncogene, bHLH transcription factor): ExTRI2; PMID 26318284
- CREM (cAMP responsive element modulator): ExTRI2; PMID 10373550

Targets with no sign in the literature, given a positive sign by the database's default rules (2):
- SERPINF1 (serpin family F member 1): ExTRI2; PMID 34774969
- GCM1 (GCM transcription factor 1): ExTRI2; PMID 18703417

Regulator: UBE2B (ubiquitin conjugating enzyme E2 B)
